Curated chemical-gene interactions, Comparative Toxicogenomics Database
Organism: Rattus norvegicus

Interactions in context:
- [COL2A1 protein co-treated with Freund's Adjuvant] results in increased abundance of the compound (PMID 24709313)

Compound: indole-3-carboxylic acid (MeSH C012382)
